Disruption of miRNA biogenesis by estrogens and cigarette smoke can lead to oncogenesis
A potential role for estrogen in cigarette smoke-induced microRNA alterations and lung cancer. Amit Cohen, et al. Transl Lung Cancer Res. 2016 Jun;5(3):322-330. PMC4931134, F1

Disruption of miRNA biogenesis by estrogens and cigarette smoke can lead to oncogenesis. 1, altered miRNA expression levels. Epigenetic changes/mutations in miRNA genes, and in genes responsible for miRNA transcription (insertions, deletions, translocations, inversions); 2, miRNA-processing machinery disruption. Alteration in the primary sequence of the pri-miRNA & RNAase III enzymes; 3, altered mRNA translation efficiency. With point mutation in mature miRNA and mRNA target sequence. The loss of tumor suppressor miRNAs may increase the translation of oncogenes and, thus, the formation of oncogenic proteins. By contrast, up-regulation of oncogenic miRNAs may block tumor suppressor genes that further enhance tumor development; a, in response to DNA damage, the p53/miRNA interconnection modifies the expression of miRNA genes in the nucleus; b, metabolites of environmental carcinogens bind to nucleophilic sites of miRNA precursors thus forming miRNA adducts, which cannot access the catalytic pockets of DICER in cytoplasm; c, metabolites of environmental carcinogens bind to DICER in the proximity of miRNA catalytic sites thus blocking maturation of miRNA precursors; I, Activation of EGFR by ERα or β leads to phosphorylation (P) of the adaptor protein Shc, which in turn associates with the GRB2–SOS complex, activating the Ras/Raf/MAPK pathway. The activated ERK (p44/p42 MAPK) then migrates to the nucleus where it activates the transcription of genes that promote proliferation and invasion of NSCLC cells. Lung cancer cells predominantly express ERβ (). CSC, cigarette-smoke condensate; EGFR, EGF receptor; ER, estrogen receptor; ERK, extracellular signal-regulated kinase; GRB, growth factor receptor-bound protein; SOS, Son of Sevenless.

Candidate Homo sapiens genes, from OCR of the figure and alias matching: MYC, DROSHA, EGFR
